INKA2-AS1 (Homo sapiens): relations recorded in Comparative Toxicogenomics Database

INKA2-AS1 is affected by S-(1,2-dichlorovinyl)-L-cysteine [PMID 35811015]; lipopolysaccharide [PMID 35811015]; sodium arsenite [PMID 29301061, 34032870]; valproic acid [PMID 25979313].